# SMb20537 regulon

Organism: Agrobacterium tumefaciens str. C58 (Cereon)
Source: RegPrecise 3
Regulator type: Transcription factor
Size: 5 genes in 2 operons
Method: comparative genomics reconstruction; positions are relative to the first gene's start codon

Regulated operons:
- SMb20538. Site: ACTAAGAAAATTTGCAAGAA at -69 (score 5.5). Genes: SMb20538 (Atu3106): Sugar ABC transporter, substrate-binding protein.
- SMb20537-COG4289-COG0111-COG1082. Site: TTCTTGCAAATTTTCTTAGT at -69 (score 5.5). Genes: SMb20537 (Atu3107): Transcriptional regulator, LacI family; COG4289 (Atu3108): Uncharacterized protein conserved in bacteria; COG0111 (Atu3109): Phosphoglycerate dehydrogenase and related dehydrogenases; COG1082 (Atu3110): Sugar phosphate isomerases/epimerases.

Biological process: Sugar utilization
Regulator family: LacI
Regulator locus tag: Atu3107
Regulog: SMb20537 - Rhizobiales
